MNXR181104: alcohol dehydrogenase [NAD(P)+]

Reaction: (1R,2R,4R)-dihydrocarveol + NADP(+) = decanal + NADPH
Not balanced or not checked.
Compounds:
- (1R,2R,4R)-dihydrocarveol (MNXM1108229; chebi:149), C10H18O, charge 0, SMILES C=C(C)[C@@H]1CC[C@@H](C)[C@H](O)C1
- NADP(+) (MNXM5; chebi:58349), C21H25N7O17P3, charge -3, SMILES NC(=O)C1=CC=C[N+]([C@@H]2O[C@H](COP(=O)([O-])OP(=O)([O-])OC[C@H]3O[C@@H](N4C=NC5=C4N=CN=C5N)[C@H](OP(=O)([O-])[O-])[C@@H]3O)[C@@H](O)[C@H]2O)=C1
- decanal (MNXM7260; chebi:31457), C10H20O, charge 0, SMILES CCCCCCCCCC=O
- NADPH (MNXM738702; chebi:57783), C21H26N7O17P3, charge -4, SMILES NC(=O)C1=CN([C@@H]2O[C@H](COP(=O)([O-])OP(=O)([O-])OC[C@H]3O[C@@H](N4C=NC5=C4N=CN=C5N)[C@H](OP(=O)([O-])[O-])[C@@H]3O)[C@@H](O)[C@H]2O)C=CC1
EC numbers: 1.1.1.71 (alcohol dehydrogenase [NAD(P)(+)])

The same reaction in each source database:
- ModelSEED rxn35768 (alcohol dehydrogenase [NAD(P)+]; ALCOHOL-DEHYDROGENASE-NADP+-RXN.c.metaexp.CPD-10027_CPD-8490_NADP_NADPH; alcohol dehydrogenase [NAD(P)]; alcohol:NAD(P)+ oxidoreductase; aldehyde reductase (NADPH/NADH); retinal reductase): NADP + 3 H+ + (1R,2R,4R)-Dihydrocarveol = NADPH + Decanal
